RHEA:75511: S-benzyl-L-cysteine + acetyl-CoA = N-acetyl-S-benzyl-L-cysteine + CoA + H(+)

Left side:
- S-benzyl-L-cysteine [S-benzyl-L-cysteine zwitterion]: CHEBI:145803; formula C10H13NO2S, charge 0; SMILES [NH3+][C@@H](CSCc1ccccc1)C(=O)[O-]
- acetyl-CoA [acetyl-CoA(4−)]: CHEBI:57288; formula C23H34N7O17P3S, charge -4; SMILES CC(=O)SCCNC(=O)CCNC(=O)[C@H](O)C(C)(C)COP(=O)([O-])OP(=O)([O-])OC[C@H]1O[C@@H](n2cnc3c(N)ncnc32)[C@H](O)[C@@H]1OP(=O)([O-])[O-]
Right side:
- N-acetyl-S-benzyl-L-cysteine [N-acetyl-S-benzyl-L-cysteine(1−)]: CHEBI:194342; formula C12H14NO3S, charge -1; SMILES CC(=O)N[C@@H](CSCc1ccccc1)C(=O)[O-]
- CoA [coenzyme A(4−)]: CHEBI:57287; formula C21H32N7O16P3S, charge -4; SMILES CC(C)(COP(=O)([O-])OP(=O)([O-])OC[C@H]1O[C@@H](n2cnc3c(N)ncnc32)[C@H](O)[C@@H]1OP(=O)([O-])[O-])[C@@H](O)C(=O)NCCC(=O)NCCS
- H(+) [hydron]: CHEBI:15378; formula H, charge 1; SMILES [H+]
Reaction SMILES (left to right): [NH3+][C@@H](CSCC1=CC=CC=C1)C(=O)[O-].CC(=O)SCCNC(=O)CCNC(=O)[C@H](O)C(C)(C)COP(=O)([O-])OP(=O)([O-])OC[C@H]1O[C@@H](N2C=NC3=C2N=CN=C3N)[C@H](O)[C@@H]1OP(=O)([O-])[O-]>>CC(=O)N[C@@H](CSCC1=CC=CC=C1)C(=O)[O-].CC(C)(COP(=O)([O-])OP(=O)([O-])OC[C@H]1O[C@@H](N2C=NC3=C2N=CN=C3N)[C@H](O)[C@@H]1OP(=O)([O-])[O-])[C@@H](O)C(=O)NCCC(=O)NCCS.[H+]
Status: approved, chemically balanced.
Gene Ontology function: GO:0047198 L-cysteine-S-conjugate N-acetyltransferase activity
Cross-references: MetaCyc RXN-23600
Specific form of: an S-substituted L-cysteine + acetyl-CoA = an N-acetyl-L-cysteine-S-conjugate + CoA + H(+) (RHEA:19213)

Enzymes curated in Swiss-Prot (1 proteins, 1 organisms):
- Bacillus subtilis (strain 168): snaA, S-alkylcysteine N-acetyltransferase (O34350; physiological direction left-to-right; experimental; PMID:35584544)

Literature: PMID:35584544
